Proposed mixed type of C4 photosynthesis, and its NADPH and ATP requirements per CO2 assimilation in mesophyll (M) and bundle‐sheath (BS) cells
Exploiting differences in the energy budget among C4 subtypes to improve crop productivity. Xinyou Yin, et al. New Phytol. 2021 Mar;229(5):2400-2409. PMC7894359, F3

The proposed mixed type of C4 photosynthesis, and its NADPH and ATP requirements per CO2 assimilation in mesophyll (M) and bundle‐sheath (BS) cells. The red arrows show the Calvin cycle and its cell‐type‐specific NADPH and ATP requirements; the blue arrows show the C4cycle, where the full arrows show the cycle in the classically defined phosphoenol pyruvate (PEP)‐carboxykinase (CK) subtype (see Supporting Information Fig. c; reprinted by permission from Springer Nature, Ishikawa et al., ) and the dashed ones show the new components added to form the mixed type. For illustrative simplicity, it is assumed that there is no leakiness, that the 3‐phosphoglycerate (3‐PGA) reduction of the Calvin cycle occurs in 50% in each of the two cell types, and that the PEP‐CK pathway where the PEP generated is converted to pyruvate in the BS cells possibly by PEP phosphatase (PP) – the pathway denoted as PEP‐CK(PP) in Fig. – does not occur (for detailed algorithms for energy requirement without these assumptions, see Table ). The coefficient a refers to the fraction of OAA produced by PEP carboxylation in the M cells that is reduced to malate moving to the BS mitochondria where malate decarboxylation generates NADH that will drive mitochondrial electron transport to produce ATP. This produces na ATP (where n is the ATP : NADH ratio). The coefficient b is the fraction of the second decarboxylation category defined in Fig. that belongs to the NADP‐malic enzyme (ME) type. If a = 0 and b = 1, then the mixed type becomes the NADP‐ME subtype (see Fig. a); if a = 0 and b = 0, then the mixed type becomes the NAD‐ME subtype (see Fig. b). Another special case if a = 0 and b = 0 is a hypothetical ‘pure’ PEP‐CK type, where the PEP generated will be converted to pyruvate in the BS cells by pyruvate kinase – the pathway denoted as PEP‐CK(PK) in Fig. . Numbers represent enzymes involved in the C4cycle: 1, PEP carboxylase (PEPc); 2, NADP‐malate dehydrogenase (NADP‐MDH); 3, NADP‐ME; 4, pyruvate, phosphate dikinase (PPDK); 5, carbonic anhydrase (CA); 6, aspartate aminotransferase (AspAT); 7, NAD‐malate dehydrogenase (NAD‐MDH); 8, NAD‐ME; 9, alanine aminotransferase (AlaAT); 10, PEP‐CK; 11, pyruvate kinase (PK). Ala, alanine; Asp, aspartate; ETC, electron transport chain; Pyr, pyruvate; TP, triose phosphate.
